Organism: Mus musculus

Ligands in cell-cell communication lists:
- Col1a1 (Collagen alpha-1(I) chain): listed by Baccin 2020, Cain 2020, ConnectomeDB2025, LIANA mouse consensus, NicheNet v1, OmniPath ligrecextra, Skelly 2018; inferred from the human pair; stimulation; ecm ligand; curators' verdict: correct; PMID 16440311, 9659899, 9659900, 16626936, 17318226, 21815193, 21421911
- Col2a1 (Collagen alpha-1(II) chain): listed by Baccin 2020, Cain 2020, ConnectomeDB2025, LIANA mouse consensus, NicheNet v1, OmniPath ligrecextra, Skelly 2018; inferred from the human pair; predicted; ecm ligand; curators' verdict: correct; PMID 9659900, 16626936, 21421911
- Col3a1 (Collagen alpha-1(III) chain): listed by Baccin 2020, Cain 2020, ConnectomeDB2025, LIANA mouse consensus, OmniPath ligrecextra, Skelly 2018; inferred from the human pair; ecm ligand; curators' verdict: correct; PMID 9659900, 16626936, 22483115, 21421911
- Col5a2 (Collagen alpha-2(V) chain): listed by Baccin 2020, Cain 2020, ConnectomeDB2025, LIANA mouse consensus, OmniPath ligrecextra, Skelly 2018; inferred from the human pair; ecm ligand; curators' verdict: correct; PMID 9659900, 16626936
- Col11a1 (Collagen alpha-1(XI) chain): listed by Baccin 2020, Cain 2020, LIANA mouse consensus, OmniPath ligrecextra, Skelly 2018; ecm ligand; curators' verdict: correct; PMID 9659900
- Bdnf (Neurotrophic factor BDNF precursor form): listed by Cain 2020, OmniPath ligrecextra, Skelly 2018
- Ttr (Transthyretin): listed by NicheNet v1, Yuzwa 2016; predicted
- 2300002M23Rik: listed by Skelly 2018
- A7VMS6: listed by OmniPath ligrecextra
- C1qa (Complement C1q subcomponent subunit A): listed by ConnectomeDB2025; inferred from the human pair; PMID 29559654
- Cdh1 (Cadherin-1): listed by NicheNet v1; predicted
- Cdh2 (Cadherin-2): listed by NicheNet v1; predicted
- Col1a2 (Collagen alpha-2(I) chain): listed by ConnectomeDB2025; inferred from the human pair; PMID 16440311, 9659899, 9659900
- Col4a1 (Collagen alpha-1(IV) chain): listed by ConnectomeDB2025; inferred from the human pair; PMID 9659900
- Col4a2 (Collagen alpha-2(IV) chain): listed by ConnectomeDB2025; inferred from the human pair; PMID 9659900
- Col4a3 (Collagen alpha-3(IV) chain): listed by ConnectomeDB2025; inferred from the human pair; PMID 9659900
- Col4a4 (Collagen alpha-4(IV) chain): listed by ConnectomeDB2025; inferred from the human pair; PMID 9659900
- Col4a5 (Collagen alpha-5(IV) chain): listed by ConnectomeDB2025; inferred from the human pair; PMID 9659900
- Col4a6: listed by ConnectomeDB2025; inferred from the human pair; PMID 9659900
- Col5a1 (Collagen alpha-1(V) chain): listed by ConnectomeDB2025; inferred from the human pair; PMID 9659900
- Col5a3: listed by ConnectomeDB2025; inferred from the human pair; PMID 9659900
- Fgf7 (Fibroblast growth factor 7): listed by NicheNet v1; predicted
- Fn1 (Fibronectin): listed by NicheNet v1; predicted
- H2-D1 (H-2 class I histocompatibility antigen, D-B alpha chain): listed by OmniPath ligrecextra
- H2-Q10 (H-2 class I histocompatibility antigen, Q10 alpha chain): listed by OmniPath ligrecextra
- H2-Q7 (H-2 class I histocompatibility antigen, Q7 alpha chain): listed by OmniPath ligrecextra
- Pkd1 (Polycystin-1): listed by NicheNet v1; predicted
- Rgs2 (Regulator of G protein signaling 2): listed by Ding 2016
- Stg (Uncharacterized protein C6orf15 homolog): listed by OmniPath ligrecextra
- Timp3 (Metalloproteinase inhibitor 3): listed by LIANA mouse consensus

Receptor: Ddr1
Protein name: Epithelial discoidin domain-containing receptor 1